NatR regulon
Bacillus subtilis 168, DBTBS 4.1

Regulator gene: two-component response regulator [NatK]
Positions: relative to the transcription start

Activated targets (2):
Operon natAB
  - natA, Na+ ABC efflux transporter (ATP-binding protein): SigA promoter, site ATCCCATTTCACGACATAAAAAGAACTCTTCGCGACAACTTTATCC at -79:-33, Ogura M, et al (2007): GS, FT
  - natB, Na+ ABC efflux transporter (permease)
